UBR2 (SGD:S000004014)
Organism: Saccharomyces cerevisiae S288C
Type: Gene Ontology causal activity model

Annotated activities:
- UBR2 acts in protein polyubiquitination (input RPN4) [PMID 15504724]
- UBR2 acts in cytoplasm protein quality control by the ubiquitin-proteasome system (input STE11) [PMID 20462952]
- UBR2 acts in ubiquitin-dependent protein catabolic process (input RPN4) [PMID 15504724]
- UBR2 acts in cytoplasm protein quality control by the ubiquitin-proteasome system (part of cellular response to unfolded protein) [PMID 20462952]
- UBR2 has ubiquitin-protein transferase activity; input RPN4 [PMID 15504724]
- UBR2 has zinc ion binding [PMID 30358795]
Other statements:
- UBR2 (located in cytoplasm) [PMID 14562095]
- UBR2 (part of MUB1-RAD6-UBR2 ubiquitin ligase complex) [PMID 18070918]